Organism: Homo sapiens
EC: 3.1.2.6
Location: Isoform 2:Cytoplasm
General function: Involved in hydrolase activity
Specific function: Thiolesterase that catalyzes the hydrolysis of S-D-lactoyl-glutathione to form glutathione and D-lactic acid.
Domains: Lactamase_B (PF00753)

Reactions:
S-(2-hydroxyacyl)glutathione + Water = Glutathione + a 2-hydroxy carboxylate (experimental data)
reaction R01736 (experimental data)

Associated metabolites:
D-Lactic acid; S-Lactoylglutathione; Glutathione (PMID 17139284, 17016423, 11018726, 8589803, 3955057); Water

Pathways:
Leigh Syndrome (SMP00196); methylglyoxal degradation; Primary hyperoxaluria II, PH2 (SMP00558); Pyruvaldehyde Degradation (SMP00459); Pyruvate Decarboxylase E1 Component Deficiency (PDHE1 Deficiency) (SMP00334); Pyruvate Dehydrogenase Complex Deficiency (SMP00212); Pyruvate kinase deficiency (SMP00559); Pyruvate metabolism (map00620); Pyruvate metabolism (map00620)

Gene Ontology:
Biological process: carbohydrate metabolic process; glutathione biosynthetic process
Cellular component: cytoplasm; mitochondrial matrix
Function: cation binding; hydroxyacylglutathione hydrolase activity; metal ion binding; hydrolase activity, acting on ester bonds; binding; catalytic activity; hydrolase activity; transition metal ion binding; zinc ion binding; thiolester hydrolase activity; ion binding
Molecular function: metal ion binding; hydroxyacylglutathione hydrolase activity; zinc ion binding

References:
PMID 14702039, PMID 15489334, PMID 19608861, PMID 15616553, PMID 11157797, PMID 8550579, PMID 15117945, PMID 10508780

Protein: Hydroxyacylglutathione hydrolase, mitochondrial (gene HAGH, UniProt Q16775, HMDBP00812, locus 16p13.3); also called Glx II, Glyoxalase II